TNF receptor-associated factor 3 (TRAF3, UniProt Q13114)

Organism: Homo sapiens
EC: 6.3.2.-

Function:
Regulates pathways leading to the activation of NF-kappa-B and MAP kinases, and plays a central role in the regulation of B-cell survival. Part of signaling pathways leading to the production of cytokines and interferon. Required for normal antibody isotype switching from IgM to IgG. Plays a role T-cell dependent immune responses. Plays a role in the regulation of antiviral responses. Is an essential constituent of several E3 ubiquitin-protein ligase complexes. May have E3 ubiquitin-protein ligase activity and promote 'Lys-63'-linked ubiquitination of target proteins. Inhibits activation of NF-kappa-B in response to LTBR stimulation. Inhibits TRAF2-mediated activation of NF-kappa-B. Down-regulates proteolytic processing of NFKB2, and thereby inhibits non-canonical activation of NF-kappa-B. Promotes ubiquitination and proteasomal degradation of MAP3K14.

Regulation:
CD40 ligand activates (+) [Tumor necrosis factor receptor superfamily member 5:TNF receptor-associated factor 3:TNF receptor-associated factor 6]
[Tumor necrosis factor receptor superfamily member 5:TNF receptor-associated factor 3:TNF receptor-associated factor 6] activates (+) [Mitogen-activated protein kinase kinase kinase 14:Mitogen-activated protein kinase kinase kinase 1]